Relations of Homo sapiens OR10A7 in Comparative Toxicogenomics Database, through Pathway Commons
Pathway Commons computed the links between genes from records about chemicals. Many just mean that two genes share a chemical or a treatment in the cited papers.

OR10A7 is affected by CGP 52608 [PMID 28238834]; benzo[a]pyrene [PMID 27901495].
OR10A7 is in a complex with RORA.